MNXR111427: R07843

Reaction: Rhodopinal glucoside = Rhodopinal
Not balanced or not checked.
Compounds:
- Rhodopinal glucoside (MNXM12889; keggC:C16271), C46H66O7, charge 0, SMILES CC(C)=CCC/C(C)=C/C=C/C(C)=C/C=C/C(C)=C/C=C/C=C(C=O)\C=C\C=C(C)\C=C\C=C(/C)CCCC(C)(C)O[C@@H]1O[C@H](CO)[C@@H](O)[C@H](O)[C@H]1O
- Rhodopinal (MNXM7744; chebi:80411), C40H56O2, charge 0, SMILES CC(C)=CCC/C(C)=C/C=C/C(C)=C/C=C/C(C)=C/C=C/C=C(C=O)\C=C\C=C(C)\C=C\C=C(/C)CCCC(C)(C)O

The same reaction in each source database:
- KEGG R07843: Rhodopinal <=> Rhodopinal glucoside
- ModelSEED rxn07634 (R07843): Rhodopinal = Rhodopinal glucoside
